Increase, Cytochrome c release
Key event 1812, AOP-Wiki

Level of organisation: Cellular
Upstream events: Mitochondrial Injury; Increase, Lipid peroxidation
Downstream events: Activation, caspases

Part of:
- Calcium overload in dopaminergic neurons of the substantia nigra leading to parkinsonian motor deficits (AOP 464, as key event)
- ROS formation leading to growth inhibition modulated by the Keap1–Nrf2 antioxidant response (AOP 647, as key event)